Reaction: 9-methyl-3-oxo-decanoyl-ACP + CO2 + ACP = Malonyl-acyl-carrierprotein- + 7-methyl-octanoyl-ACP
Not balanced or not checked.

The same reaction in each source database:
- ModelSEED: Malonyl-acyl-carrierprotein- + 7-methyl-octanoyl-ACP = CO2 + ACP + 9-methyl-3-oxo-decanoyl-ACP

Names: 7-methyl-octanoyl-ACP:malonyl-[acyl-carrier-protein] C-acyltransferase (decarboxylating)
EC numbers: 2.3.1.0
Source identifiers: ModelSEED rxn05392
MetaNetX MNXR134889
